Organism: Stenotrophomonas maltophilia (strain R551-3)

Sub-pathway: N-acetyl-alpha-D-glucosamine 1-phosphate from alpha-D-glucosamine 6-phosphate (route II)
Step 2 of 2: Bifunctional protein GlmU, gene glmU (Smal_3508), UniProt B4SJR6, EC 2.7.7.23, 2.3.1.157
  alpha-D-glucosamine 1-phosphate + acetyl-CoA = N-acetyl-alpha-D-glucosamine 1-phosphate + CoA + H(+) [RHEA:13725]
  N-acetyl-alpha-D-glucosamine 1-phosphate + UTP + H(+) = UDP-N-acetyl-alpha-D-glucosamine + diphosphate [RHEA:13509]
  Cofactors: Mg(2+)
  Location: Cytoplasm
  Evidence for the pathway: by sequence model

Sub-pathway: UDP-N-acetyl-alpha-D-glucosamine from N-acetyl-alpha-D-glucosamine 1-phosphate
Step 1 of 1: Bifunctional protein GlmU, gene glmU (Smal_3508), UniProt B4SJR6, EC 2.7.7.23, 2.3.1.157
  alpha-D-glucosamine 1-phosphate + acetyl-CoA = N-acetyl-alpha-D-glucosamine 1-phosphate + CoA + H(+) [RHEA:13725]
  N-acetyl-alpha-D-glucosamine 1-phosphate + UTP + H(+) = UDP-N-acetyl-alpha-D-glucosamine + diphosphate [RHEA:13509]
  Cofactors: Mg(2+)
  Location: Cytoplasm
  Evidence for the pathway: by sequence model

Pathway: UDP-N-acetyl-alpha-D-glucosamine biosynthesis (nucleotide-sugar biosynthesis) in Stenotrophomonas maltophilia (strain R551-3).
